Trim63 (tripartite motif-containing 63)
Mus musculus, UbiBrowser, known E3 ligase substrates

E3 family: RING

Substrates (6):
- Ckm (creatine kinase, muscle): PMID 22199232
- Mybpc2 (myosin binding protein C, fast-type): PMID 22199232
- Myl1 (myosin, light polypeptide 1): PMID 22199232
- Myl2 (myosin, light polypeptide 2, regulatory, cardiac, slow): PMID 22199232
- Mylpf (myosin light chain, phosphorylatable, fast skeletal muscle): PMID 22199232
- Tnni3 (troponin I, cardiac 3): PMID 22199232
